Fatty acid biosynthesis in Synechococcus sp. (strain RCC307)

Class: Lipid metabolism

Member: Acyl carrier protein, gene acpP (SynRCC307_0132), UniProt A5GQ76
  Location: Cytoplasm
  Function: Carrier of the growing fatty acid chain in fatty acid biosynthesis.
  Evidence for the pathway: by sequence model
Member: Beta-ketoacyl-[acyl-carrier-protein] synthase III, gene fabH (SynRCC307_0248), UniProt A5GQJ2, EC 2.3.1.180
  malonyl-[ACP] + acetyl-CoA + H(+) = 3-oxobutanoyl-[ACP] + CO2 + CoA [RHEA:12080]
  Location: Cytoplasm
  Evidence for the pathway: by sequence model
